MNXR154727: Transport of ArgGlyGly, Extracellular

Reaction: PMF (MNXM01) [side 1] + Arginyl-Glycyl-Glycine (MNXM744627) [side 1] = PMF (MNXM01) [side 2] + Arginyl-Glycyl-Glycine (MNXM744627) [side 2]
Mass and charge balanced. Transport between compartments.

The same reaction in each source database:
- BiGG ARGGLYGLYt (Transport of ArgGlyGly, Extracellular): H+ [cytosol] + Arginyl-Glycyl-Glycine [cytosol] = H+ [extracellular] + Arginyl-Glycyl-Glycine [extracellular]
- VMH ARGGLYGLYt: h [extracellular] + Arginyl-Glycyl-Glycine [extracellular] => h [cytosol] + Arginyl-Glycyl-Glycine [cytosol]
